Category: Chromosome 5, monosomy 5q35
Organism: Homo sapiens
Source: DisGeNet, disease

Members (2):
1. NKX2-5, NSD1